1,2,4,5-Tetramethylbenzene
KEGG compound C14534
Also called: Durene

Properties
  Formula: C10H14
  Exact mass: 134.1096
  Mol weight: 134.22

Cross-references
  CAS: 95-93-2
  PubChem: 17395534
  NIKKAJI: J4.714G
